hydrogen to trimethylamine N-oxide electron transfer (MetaCyc pathway)

2 reactions in ModelSEED biochemistry, ordered through shared intermediates.

1. 2 H+ [inside] + H2 [outside] + Menaquinones [inside] <=> 2 H+ [outside] + Menaquinols [inside]
  menaquinone hydrogenase (acceptor), rxn26158; EC 1.12.99.6
2. H+ + (CH3)3NO + Menaquinols <=> H2O + (CH3)3N + Menaquinones
  Trimethylamine-N-oxide reductase (menaquinone), rxn26269; EC 1.7.2.3

Classes: Electron Transfer; Anaerobic Respiration; ; Generation of Precursor Metabolite and Energy